Signaling pathway of the probiotics and pathogens in the pathogenesis and probiotics therapies for osteoporosis
Next-generation probiotics and engineered BEVs for precision therapeutics in osteoporosis. Jiecheng Wei, et al. Front Nutr. 2025;12(NA). PMC12261345, F2

The signaling pathway of the probiotics and pathogens in the pathogenesis and probiotics therapies for osteoporosis. SPSRC, Secreted protein acidic and rich in cysteine; BMP-2, Bone morphogenetic protein 2; SCFA, short-chain fatty acids; RANKL, Receptor Activator of nuclear factor-kappa B ligand;APC, Antigen presenting cells; IFN-γ, Interferon-γ; IL-1, Interleukin -1; IL-2, Interleukin-2; IL-6, Interleukin-6;IL-17, Interleukin-17; TNF, Tumor Necrosis Factor; MMPs, Matrix metalloproteinases; COX-2, Cyclooxygenase-2; Pi, Phosphorus; NFAT, Nuclear factor of activated T cells; L. reuteri, Limosilactobacillus reuteri; IGF-1, Insulin-like growth factor 1. Created in BioRender. Wei, A. (2025) https://BioRender.com/e75e579

Possible Homo sapiens genes, matched automatically to the figure's text: APC, TNF, MT-CO2, IGF1
